TNF pathway modified from hsa04668
Systematic Pharmacological Strategies to Explore the Regulatory Mechanism of Ma Xing Shi Gan Decoction on COVID-19. Zhang Shi-Ying, et al. 2020 Jun;3(2):96-115. PMC7366106, F8

TNF pathway modified from hsa04668. Orange, pink and yellow represent MXSGD, SARS-CoV-2 and MXSGD-SARS-CoV-2 targets, respectively.

Candidate Homo sapiens genes, from OCR of the figure and alias matching: TNF, FADD, C2, CASP3, ITCH, IL6, LIF, TRAF2, TRADD, MMP3, SELE, MLKL, TRAF3
